Organism: Brucella melitensis biotype 1 (strain ATCC 23456 / CCUG 17765 / NCTC 10094 / 16M)

Sub-pathway: L-seryl-tRNA(Sec) from L-serine and tRNA(Sec)
Step 1 of 1: Serine--tRNA ligase, gene serS (BMEI1082), UniProt Q8YGS6, EC 6.1.1.11
  tRNA(Ser) + L-serine + ATP = L-seryl-tRNA(Ser) + AMP + diphosphate + H(+) [RHEA:12292]
  tRNA(Sec) + L-serine + ATP = L-seryl-tRNA(Sec) + AMP + diphosphate + H(+) [RHEA:42580]
  Location: Cytoplasm
  Evidence for the pathway: by sequence model

Pathway: selenocysteinyl-tRNA(Sec) biosynthesis (aminoacyl-trna biosynthesis) in Brucella melitensis biotype 1 (strain ATCC 23456 / CCUG 17765 / NCTC 10094 / 16M).
